Organism: Homo sapiens

Regulation collected from pathway and interaction resources:
AR (Androgen receptor) regulates transcription of [this gene product] [HTRIdb; PMID 20610535]
Binding partners, no direction known: CUL2 [HINT, InnateDB; PMID 15601820, 33961781, 38360992, 38670995]; ELOB [HINT, InnateDB; PMID 15601820, 38670995]; ELOC [HINT, InnateDB; PMID 15601820, 38360992, 38670995]; [this gene product] [HINT, HPRD; PMID 10542291, 33398168, 38360992, 38670995]; NEDD8 [HINT, InnateDB; PMID 38670995, 21145461]; RBX1 [HINT, InnateDB; PMID 15601820, 33961781, 38670995]

Intercellular roles and location: intracellular

Target: FEM1B
Identifier: Q9UK73
Protein name: Protein fem-1 homolog B